Ortholog: phosphatidylinositol-binding clathrin assembly protein
KEGG ortholog K20044
Symbol: PICALM

Diseases
- Acute myeloid leukemia (H00003)

Functional classification
- KEGG Orthology (KO) > Brite Hierarchies > Protein families: genetic information processing > Membrane trafficking
- Membrane trafficking > Endocytosis > Clathrin-mediated endocytosis > Other core components

Genes in model organisms
- Homo sapiens (human): PICALM
- Mus musculus (house mouse): Picalm
- Drosophila melanogaster (fruit fly): lap
- Caenorhabditis elegans (nematode): unc-11
- Saccharomyces cerevisiae (budding yeast): YGR241C, YHR161C
- Arabidopsis thaliana (thale cress): AT5G57200
- Rattus norvegicus (rat): Picalm
- Danio rerio (zebrafish): wu:fj42b12, picalma, picalmb, si:ch211-200p22.4
- Schizosaccharomyces pombe (fission yeast): yap18

Cross-references
- GO: 0005545 0035615

References
- Tebar F et al. Clathrin assembly lymphoid myeloid leukemia (CALM) protein: localization in endocytic-coated pits, interactions with clathrin, and the impact of overexpression on clathrin-mediated traffic. Mol Biol Cell 10:2687-702 (1999) doi:10.1091/mbc.10.8.2687
